Regulon: BlaI regulon
Organism: Staphylococcus epidermidis ATCC 12228
Source: RegPrecise 3
Regulator type: Transcription factor
Regulation mode: repressor
Size: 3 genes in 2 operons
Method: comparative genomics reconstruction; positions are relative to the first gene's start codon
Biological process: Beta-lactam resistance
Effector: BlaR, sensor histidine kinase (beta-lactam antibiotics)
Regulator family: MarR
Regulator locus tag: SE1606
Regulog: BlaI - Staphylococcaceae

Regulated operons:
- blaZ. Sites: ATATTACAATTGTAATAT at -62 (score 7); AAATTACAACTGTAATAT at -31 (score 6.7). Genes: blaZ (SE1608): beta-lactamase.
- blaR1-blaI. Sites: ATATTACAGTTGTAATTT at -93 (score 6.7); ATATTACAATTGTAATAT at -62 (score 7). Genes: blaR1 (SE_p507): bla regulator protein blaR1; blaI (SE_p508): beta-lactamase repressor.
